Pantothenate and CoA biosynthesis /// C5-Branched dibasic acid metabolism in an organism that the file does not name
Subsystem of OptFlux repository model iCM925, a genome-scale metabolic model of an organism that the file does not name. It holds 1 reaction and 4 genes.

- h + 2 pyr -> alac-S + co2 in the cytoplasm. Acetolactate synthase (EC 2.2.1.6), encoded by Cbei_0217 or Cbei_2647 or Cbei_2646 or Cbei_0212.

Genes: Cbei_0217, Cbei_2647, Cbei_2646, Cbei_0212